alpha-D-Gal-(1->3)-alpha-D-GalNAc-PP-Und (cpd47340) in ModelSEED biochemistry

formula C69H113NO17P2, charge -2, mass 1290.596; SMILES CC(=O)N[C@H]1[C@@H](OP(=O)([O-])OP(=O)([O-])OC/C=C(/C)CC/C=C(/C)CC/C=C(/C)CC/C=C(/C)CC/C=C(/C)CC/C=C(/C)CC/C=C(/C)CC/C=C(/C)CC/C=C(\C)CC/C=C(\C)CCC=C(C)C)O[C@H](CO)[C@H](O)[C@@H]1O[C@H]1O[C@H](CO)[C@H](O)[C@H](O)[C@H]1O; InChIKey WZXSCLOEBAZOTJ-LWTVPVCISA-L

Synonyms: alpha-D-Gal-(1->3)-alpha-D-GalNAc-diphospho-ditrans,octacis-undecaprenol; alpha-D-galactosyl-(1->3)-N-acetyl-alpha-D-galactosaminyl-diphospho-ditrans,octacis-undecaprenol

MetaCyc CPD-24096

Formed in:
- UDP-D-galactopyranose + N-Acetyl-alpha-D-galactosaminyl-diphospho-ditrans,octacis-undecaprenol <=> UDP + H+ + alpha-D-Gal-(1->3)-alpha-D-GalNAc-PP-Und (rxn59554)
Consumed in:
- UDP-GalNAc + alpha-D-Gal-(1->3)-alpha-D-GalNAc-PP-Und <=> UDP + H+ + beta-D-GalNAc-(1->4)-alpha-D-Gal-(1->3)-alpha-D-GalNAc-PP-Und (rxn59709)
- UDP-N-acetylglucosamine + alpha-D-Gal-(1->3)-alpha-D-GalNAc-PP-Und <=> UDP + H+ + beta-D-GlcNAc-(1->3)-alpha-D-Gal-(1->3)-GalNAc-PP-Und (rxn60322)